Relations of Homo sapiens FBXO22 in Comparative Toxicogenomics Database, through Pathway Commons
Pathway Commons computed the links between genes from records about chemicals. Many just mean that two genes share a chemical or a treatment in the cited papers.

FBXO22 changes the state of AKT1 [PMID 34182063]; CASP3 [PMID 34182063]; MTOR [PMID 34182063].
FBXO22 controls expression of BAX [PMID 34182063]; BCL2 [PMID 34182063].
FBXO22 is affected by 2-methylcholine [PMID 21179406]; 5-aza-2'-deoxycytidine [PMID 23300844]; Resveratrol [PMID 23557933]; T-2 toxin [PMID 31863870]; adefovir pivoxil [PMID 25596134]; aflatoxin B1 [PMID 20106945, 21641981, 22100608, 27153756]; all-trans-retinoic acid [PMID 33167477]; benzo[a]pyrene [PMID 21632981, 27901495, 32234424]; bisphenol A [PMID 31601247]; cadmium dichloride [PMID 25596134, 33453195]; carbamazepine [PMID 25979313]; chloroacetaldehyde [PMID 25596134]; cidofovir anhydrous [PMID 25596134]; cisplatin [PMID 23300844, 25596134]; clodronic acid [PMID 25596134]; cobalt dichloride [PMID 19320972]; crocidolite asbestos [PMID 29523930]; cyclosporin A [PMID 25596134]; deoxynivalenol [PMID 31863870]; dioxygen [PMID 25596134]; doxorubicin [PMID 29803840]; ethyl methanesulfonate [PMID 23649840]; folic acid [PMID 21867686]; formaldehyde [PMID 23649840]; fulvestrant [PMID 31601247].
FBXO22 is affected by ifosfamide [PMID 25596134]; ivermectin [PMID 32959892]; methyl methanesulfonate [PMID 23649840]; methylmercury chloride [PMID 28001369]; ochratoxin A [PMID 30559759]; paracetamol [PMID 22230336]; potassium bromate [PMID 30559759]; potassium chromate [PMID 22714537]; rotenone [PMID 34182063]; urethane [PMID 28818685].